Organism: Gallus gallus

Steps:

(1) Bacterial Flagellin binds TLR5 homodimer
TLR5:TLR5 homodimer [plasma membrane] + Flagellin -phase1 and/or 2 [extracellular region] → bacterial flagellin bound to chicken TLR5 homodimer [plasma membrane]
Like its human counterpart chicken TLR5 recognizes and responds to bacterial flagellin [Keestra AM et al 2008, Iqbal M et al 2005] which stimulates up-regulation of NF-kB and activation of AP-1 family members in chicken cells [Kogut MH et al 2008].
Where:
  TLR5:TLR5 homodimer = complex of 2 TLR5
  Flagellin -phase1 and/or 2 = any of Flagellin (phase 2 - flagellin) (fljB), Flagellin (phase1- flagellin) (fliC)
  bacterial flagellin bound to chicken TLR5 homodimer = complex of TLR5:TLR5 homodimer, Flagellin -phase1 and/or 2
Evidence (PubMed): 17964652, 15784580, 14625549, 18669607
Leads on, in another pathway, to: Activated TLR5/TLR15 homodimer recruits MyD88 adaptor; Activated TLR homo- or heterodimer recruits adaptors TIRAP(or MAL) and MyD88

Participating genes (sub-pathways included) (47): CHUK, DUSP14, DUSP16, DUSP3, DUSP4, DUSP5, DUSP8, ENSGALP00000020155, JUN, LY96, MAP2K2, MAP2K4, MAP3K7, MAP3K7IP3, MAPK10, MAPK12, MAPK13, MAPK14, MAPK3, MAPK8, MAPK9, MAPKAPK2, MAPKAPK3, MKP1, MKP3, MYD88, NFKB1, NFKBIA, RCJMB04_15c17, RCJMB04_17b10, RCJMB04_18i8, RCJMB04_25f21, RCJMB04_29d24, RCJMB04_29g15, RCJMB04_8f10, RELA, RPS27A, TIRAP, TLR1, TLR15, TLR1Lb, TLR2-1, TLR4, TLR5, TRAF6, UBA52, UBB
Salmonella enterica subsp. enterica serovar Typhimurium str. LT2 genes: fliC, fljB

Pathway: TLR5 cascade
Reactome R-GGA-451534; GO: toll-like receptor 5 signaling pathway (GO:0034146)

Part of: Toll-like receptors (TLR) cascades
Child pathways:
- MyD88 cascade initiated on plasma membrane

In mammals, the interaction of flagellin with TLR5 induces a signaling cascade that utilizes MyD88 adaptor, IRAK family members, and downstream signaling mediators such as MAP kinases and NF-kB that regulate pro-inflammatory genes [Smith KD et al 2003].
The chicken tlr5 gene was cloned from the chicken NCSU macrophage cell line; It encodes a protein of 861 amino acids. The cloned chTLR5 showed 69% and 68% overall amino acid similarity to human and murine TLR5, respectively (Keestra AM et al, 2008). Chicken TLR5 mRNA is expressed in a broad range of tissues, immune cell subsets and chicken cell lines. The strongest signal was detected in colon, spleen, kidney, lung, heart, and testes (Iqbal M et al, 2005).
Comparisons of gene structure, genomic location, amino acid composition, and patterns of leucine-rich regions (LRR) consistent with the suggestion that chTLR5 is an orthologue of mammalian TLR5. Like its mammalian counterpart chTLR5 was reported to respond to bacterial flagellin (Iqbal M et al., 2005 and Keestra AM et al.,2008).
Evidence (PubMed): 17964652, 17045653, 15784580, 14625549, 18669607